LILRB1: pathway-derived functional interactions
Reactome functional interaction network. Organism: Homo sapiens.

- LILRB1 is acted on by [expression control] BATF, BCL3, CTCF, JUND, NFKB1, POU2F2, RAD21, SIX5, SPI1, SRF, TCF12, USF1, USF2.
- LILRB1 is functionally linked, without direction, to [same complex, shared input] B2M.